# MICOS mitochondrial contact site and cristae organizing system complex
Organism: Saccharomyces cerevisiae S288C
Complex Portal accession: CPX-140

MICOS (MItochondrial contact site and Cristae Organizing System) is a mitochondrial inner membrane complex that extends into the intermembrane space and has a role in the maintenance of crista junctions, inner membrane architecture, and formation of contact sites to the outer membrane. The Mic60 subunit also has a role in import of inter-membrane space proteins.

Gene Ontology: mitochondrial crista junction (GO:0044284); MICOS complex (GO:0061617); cristae formation (GO:0042407); mitochondrion (GO:0005739)

Components:
1. MIC60 (MICOS complex subunit MIC60, UniProt P36112)
2. MIC12 (MICOS complex subunit MIC12, UniProt P38341)
3. MIC19 (MICOS complex subunit MIC19, UniProt P43594)
4. MIC26 (MICOS subunit MIC26, UniProt P50087)
5. MIC27 (MICOS complex subunit MIC27, UniProt P50945)
6. MIC10 (MICOS complex subunit MIC10, UniProt Q96VH5)

Evidence: physical interaction evidence used in manual assertion (ECO:0000353); intact:EBI-7486917
References: PMID 22009199, PMID 21987634, PMID 21944719, PMID 25918844